MNXR188207: 3-hydroxyacyl-CoA dehydrogenase (3-oxotetradecanoyl-CoA)

Reaction: NADH (MNXM10) + 3-oxotetradecanoyl-CoA (MNXM1103776) + H(+) (MNXM1) = (3S)-hydroxytetradecanoyl-CoA (MNXM1104726) + NAD(+) (MNXM8)
Mass and charge balanced.
Compounds:
- NADH (MNXM10; chebi:57945), C21H27N7O14P2, charge -2, SMILES NC(=O)C1=CN([C@@H]2O[C@H](COP(=O)([O-])OP(=O)([O-])OC[C@H]3O[C@@H](N4C=NC5=C4N=CN=C5N)[C@H](O)[C@@H]3O)[C@@H](O)[C@H]2O)C=CC1
- 3-oxotetradecanoyl-CoA (MNXM1103776; chebi:62543), C35H56N7O18P3S, charge -4, SMILES CCCCCCCCCCCC(=O)CC(=O)SCCNC(=O)CCNC(=O)[C@H](O)C(C)(C)COP(=O)([O-])OP(=O)([O-])OC[C@H]1O[C@@H](N2C=NC3=C2N=CN=C3N)[C@H](O)[C@@H]1OP(=O)([O-])[O-]
- H(+) (MNXM1; mnx:PROTON), H, charge 1, SMILES [H+]
- (3S)-hydroxytetradecanoyl-CoA (MNXM1104726; chebi:62614), C35H58N7O18P3S, charge -4, SMILES CCCCCCCCCCC[C@H](O)CC(=O)SCCNC(=O)CCNC(=O)[C@H](O)C(C)(C)COP(=O)([O-])OP(=O)([O-])OC[C@H]1O[C@@H](N2C=NC3=C2N=CN=C3N)[C@H](O)[C@@H]1OP(=O)([O-])[O-]
- NAD(+) (MNXM8; chebi:57540), C21H26N7O14P2, charge -1, SMILES NC(=O)C1=CC=C[N+]([C@@H]2O[C@H](COP(=O)([O-])OP(=O)([O-])OC[C@H]3O[C@@H](N4C=NC5=C4N=CN=C5N)[C@H](O)[C@@H]3O)[C@@H](O)[C@H]2O)=C1
EC numbers: 1.1.1.211 (long-chain-3-hydroxyacyl-CoA dehydrogenase); 1.1.1.35 (3-hydroxyacyl-CoA dehydrogenase)

The same reaction in each source database:
- BiGG HACD6 (3-hydroxyacyl-CoA dehydrogenase (3-oxotetradecanoyl-CoA)): (S)-3-Hydroxytetradecanoyl-CoA + Nicotinamide adenine dinucleotide = 3-Oxotetradecanoyl-CoA + H+ + Nicotinamide adenine dinucleotide - reduced
- BiGG HACD6i (3-hydroxyacyl-CoA dehydrogenase (3-oxotetradecanoyl-CoA)): 3-Oxotetradecanoyl-CoA + H+ + Nicotinamide adenine dinucleotide - reduced = (S)-3-Hydroxytetradecanoyl-CoA + Nicotinamide adenine dinucleotide
- BiGG HACD6m (3-hydroxyacyl-CoA dehydrogenase (C14:0)): Nicotinamide adenine dinucleotide + (S)-3-Hydroxytetradecanoyl-CoA = H+ + Nicotinamide adenine dinucleotide - reduced + 3-Oxotetradecanoyl-CoA
- BiGG HACD6p (3 Hydroxyacyl CoA dehydrogenase 3 oxotetradecanoyl CoA peroxisomal): (S)-3-Hydroxytetradecanoyl-CoA + Nicotinamide adenine dinucleotide = 3-Oxotetradecanoyl-CoA + H+ + Nicotinamide adenine dinucleotide - reduced
- KEGG R04739 ((S)-3-hydroxytetradecanoyl-CoA:NAD+ oxidoreductase): (S)-3-Hydroxytetradecanoyl-CoA + NAD+ <=> 3-Oxotetradecanoyl-CoA + NADH
- MetaCyc RXN-12507: (S)-3-hydroxytetradecanoyl-CoA + NAD+ => 3-oxomyristoyl-CoA + NADH + H+
- Rhea 31167: (3S)-hydroxytetradecanoyl-CoA + NAD(+) = 3-oxotetradecanoyl-CoA + NADH + H(+)
- SABIO-RK 4395: NAD+ + (S)-3-Hydroxytetradecanoyl-CoA = NADH + H+ + 3-Oxotetradecanoyl-CoA
- ModelSEED rxn06777 ((S)-3-Hydroxytetradecanoyl-CoA:NAD+ oxidoreductase; 3-Hydroxyacyl-CoA dehydrogenase (3-oxotetradecanoyl-CoA); 3-hydroxyacyl-CoA dehydrogenase (3-oxotetradecanoyl-CoA); 3-hydroxyacyl-CoA dehydrogenase (C14:0); R04739; hydroxyacyl-coa dehydrogenase (c14:0)): NAD + (S)-3-Hydroxytetradecanoyl-CoA = NADH + H+ + 3-Oxotetradecanoyl-CoA
- ModelSEED rxn16868 (RXN-12507.c): NAD + (S)-3-hydroxytetradecanoyl-CoA = NADH + H+ + 3-Oxotetradecanoyl-CoA
- ModelSEED rxn30390 (3-Hydroxyacyl-CoA dehydrogenase (3-oxotetradecanoyl-CoA), peroxisomal; (S)-3-Hydroxytetradecanoyl-CoA:NAD+ oxidoreductase; 3-Hydroxyacyl-CoA dehydrogenase (3-oxotetradecanoyl-CoA); 3-hydroxyacyl-CoA dehydrogenase (3-oxotetradecanoyl-CoA); 3-hydroxyacyl-CoA dehydrogenase (C14:0); HACD6p; hydroxyacyl-coa dehydrogenase (c14:0)): NADH + H+ + 3-Oxotetradecanoyl-CoA = NAD + (S)-3-Hydroxytetradecanoyl-CoA
- ModelSEED rxn34738 (3-hydroxyacyl-CoA dehydrogenase (C14:0); (S)-3-Hydroxytetradecanoyl-CoA:NAD+ oxidoreductase; 3-Hydroxyacyl-CoA dehydrogenase (3-oxotetradecanoyl-CoA); 3-hydroxyacyl-CoA dehydrogenase (3-oxotetradecanoyl-CoA); R_HACD6m; hydroxyacyl-coa dehydrogenase (c14:0)): NADH + H+ + 3-Oxotetradecanoyl-CoA = NAD + (S)-3-Hydroxytetradecanoyl-CoA
- VMH HACD6: h + Nicotinamide adenine dinucleotide - reduced + 3-Oxotetradecanoyl-CoA => Nicotinamide adenine dinucleotide + (S)-3-Hydroxytetradecanoyl-CoA
- VMH r0718: Nicotinamide adenine dinucleotide + (S)-3-Hydroxytetradecanoyl-CoA => h + Nicotinamide adenine dinucleotide - reduced + 3-Oxotetradecanoyl-CoA
- VMH r0719: Nicotinamide adenine dinucleotide + (S)-3-Hydroxytetradecanoyl-CoA => h + Nicotinamide adenine dinucleotide - reduced + 3-Oxotetradecanoyl-CoA
